# probable ATP-binding component of ABC transporter (PA4192)

Organism: Pseudomonas aeruginosa PAO1
Location: Cytoplasmic Membrane
Specific function: ATP binding, ATPase activity